Comparative analysis of the Buchnera pantothenate biosynthesis pathway and complementary A
A substrate ambiguous enzyme facilitates genome reduction in an intracellular symbiont. Daniel RG Price, et al. BMC Biol. 2014;12:110. PMC4306246, F1

Comparative analysis of the Buchnera pantothenate biosynthesis pathway and complementary A. pisum β-alanine biosynthesis pathways. Metabolic pathways were reconstructed using KEGG pantothenate biosynthesis pathway from E. coli K-12 (eco00770) and from Buchnera from host aphids that included: A. pisum (Ap, buc00770), B. pistaciae (Bp, bab00770), C. cedri (Cc, bcc00770), M. persicae (Mp, []), S. graminum (Sg, bas00770) and U. ambrosiae (Ua, bua00770) [,]. Complementary β-alanine biosynthesis pathways of A. pisum (api00410) [,] are shown. The presence/absence of biosynthesis genes in the Buchnera, E. coli and A. pisum genomes is indicated. Full details of A. pisum, Buchnera and E. coli gene identifiers and enzyme activities are provided in Table . KEGG, Kyoto Encyclopedia of Genes and Genomes.
